Isoproturon: biotransformation pathway (enviPath, EAWAG-BBD)

The phenylurea herbicide isoproturon (IPU) is used against annual grasses and broad-leaved weeds in cereal production across Europe, resulting in both surface water and ground water pollution ([http://www.ncbi.nlm.nih.gov/pubmed/11722885|Sorensen et al., 2001]). Isoproturon in soil is degraded, producing carbon dioxide and degradation products ([http://www.ncbi.nlm.nih.gov/pubmed/11482681|Perrin-Gainer et al., 2001]). The major biodegradation pathway of isoproturon is isoproturon -> mono-demethyl-isoproturon -> hydroxy-monodemethyl-isoproturon -> 4`-(2-hydroxyisopropylphenyl)urea -> 4`-(2-hydroxyisopropylphenyl)aniline. Other minor pathways exist. Through one of these, 4,4`-diisopropylazobenzene can accumulate in soil ([http://www.ncbi.nlm.nih.gov/pubmed/11482681|Perrin-Ganier et al., 2001]). Attempts to isolate microorganisms which metabolize isoproturon have often failed. Recently, Sphingomnas sp. strain SRS2 was found to mineralize isoproturon. Sphingomnas sp. strain SRS2 is auxotrophic; it requires strain SRS1 to supply amino acids needed for the pathway ([http://www.ncbi.nlm.nih.gov/pubmed/12089031|Sorensen et al., 2002]).